NOC2L
Organism: Homo sapiens
Identifier: Q9Y3T9
Protein name: Nucleolar complex protein 2 homolog

Regulation collected from pathway and interaction resources:
- ILK (Scaffold protein ILK) activates NOC2L [PhosphoNetworks, SPIKE, Wang; PMID 17145710]
- Signalling regulators without a cited paper, each activates NOC2L: AKT1, BUB1, CDK7, DYRK3, WEE1 [PhosphoNetworks, Wang]; PDPK1 [Wang]
- ETS1 (Protein C-ets-1) regulates transcription of NOC2L [HOCOMOCO, PAZAR, DoRothEA confidence C; PMID 20019798]
- Binding partners, no direction known: ATN1 [HPRD, SPIKE; PMID 16713569, 17145710]; ATXN7 [InnateDB, Lit-BM-17; PMID 21078624]; LRIF1 [HPRD, SPIKE; PMID 16189514]

Intercellular roles and location: intracellular, transmembrane